Reactions of a pathway with the enzymes measured for them
1. NAD+ + (R,R)-Butane-2,3-diol <-> NADH + H+ + (R)-Acetoin
   (R,R)-butanediol dehydrogenase (EC 1.1.1.4): Saccharomyces cerevisiae
2. Glutaconyl-1-CoA <-> CO2 + Crotonoyl-CoA
   glutaconyl-CoA decarboxylase (EC 7.2.4.5): Acidaminococcus fermentans gcdA (Q06700), gcdB (Q9ZAA6), gcdC (Q9ZAA7), gcdD (Q9ZAA8)
   activators (+): Li+; Na+
   cofactors: Biotin; Biotin methyl ester; N6-D-Biotinyl-L-lysine
3. H2O + Glutaconyl-1-CoA <-> 2-Hydroxyglutaryl-CoA
4. CO2 + 2-Acetolactate <-> 2 Pyruvate
   acetolactate synthase (EC 2.2.1.6): Arabidopsis thaliana ALS (P17597); Escherichia coli ilvM (P0ADG1), gcl (P0AEP7), ilvG (P0DP90); Lactococcus lactis subsp. lactis; Nicotiana tabacum ALS SURB (P09114), ALS SURA (P09342)
   inhibitors (-): L-Isoleucine; L-Leucine; L-Valine
   cofactors: FAD; Mg2+; Thiamine diphosphate
5. 2-Acetolactate <-> CO2 + (R)-Acetoin
6. Thiamine diphosphate + 2-Acetolactate <-> Pyruvate + 2-(alpha-Hydroxyethyl)thiamine diphosphate
7. Succinyl-CoA + Acetoacetate <-> Succinate + Acetoacetyl-CoA
   succinyl-CoA:acetate CoA-transferase (EC 2.8.3.18): Acetobacter aceti B3EY95
8. Acetate + Succinyl-CoA <-> Acetyl-CoA + Succinate
   succinyl-CoA:acetate CoA-transferase (EC 2.8.3.18): Acetobacter aceti B3EY95
9. Acetyl-CoA + Formate <-> Pyruvate + Coenzyme A
   formate C-acetyltransferase (EC 2.3.1.54): Enterococcus faecalis; Lactococcus lactis subsp. cremoris; Lactococcus lactis subsp. lactis pfl (O32797); Streptococcus bovis pfl (O66391); Streptococcus mutans pfl (Q59934)
   inhibitors (-): Glyceraldehyde 3-phosphate; Glycerone phosphate
10. CO2 + Acetyl-CoA + Reduced ferredoxin <-> Pyruvate + Coenzyme A + Oxidized ferredoxin
   pyruvate synthase (EC 1.2.7.1): Acetogenium kivui A0A097APA2
   cofactors: Thiamine diphosphate
11. Succinate + Ubiquinone <-> Fumarate + Ubiquinol
   succinate dehydrogenase (ubiquinone) (EC 1.3.5.1): Escherichia coli Q1REK2
   inhibitors (-): Malonate; Oxaloacetate
12. NAD+ + D-Malate <-> Pyruvate + NADH + H+ + CO2
   D-malate dehydrogenase (decarboxylating) (EC 1.1.1.83): Methanocaldococcus jannaschii leuB (Q58130)
13. D-Malate <-> H2O + Maleate
   maleate hydratase (EC 4.2.1.31): Methanocaldococcus jannaschii leuC (P81291), leuD (Q58673)
   homoaconitate hydratase (EC 4.2.1.36): Methanocaldococcus jannaschii
14. CO2 + (S)-2-Acetolactate <-> 2 Pyruvate
   acetolactate synthase (EC 2.2.1.6): Escherichia coli ilvM (P0ADG1), ilvG (P0DP90)
   inhibitors (-): 2-Oxobutyrate; Benzaldehyde
15. (S)-2-Acetolactate <-> CO2 + (R)-Acetoin
16. 3-Hydroxy-3-methylglutaryl-CoA <-> Acetyl-CoA + Acetoacetate
   hydroxymethylglutaryl-CoA lyase (EC 4.1.3.4): Anas platyrhynchos; Homo sapiens HMGCL (P35914), HMGCLL1 (Q8TB92)
   activators (+): 1,4-Dithiothreitol; Mg2+; Mn2+
   inhibitors (-): Acetyldithio-CoA; S-(4-Carboxy-3-hydroxy-isoamyl)-CoA
   cofactors: Mg2+; Mn2+
17. Coenzyme A + 3-Hydroxy-3-methylglutaryl-CoA <-> H2O + Acetyl-CoA + Acetoacetyl-CoA
   hydroxymethylglutaryl-CoA synthase (EC 2.3.3.10): Enterococcus faecalis mvaS (Q9FD71); Gallus gallus HMGCS1 (P23228); Mus musculus Hmgcs2 (P54869)
   inhibitors (-): Acetyldithio-CoA
18. NAD+ + (S)-3-Hydroxybutanoyl-CoA <-> NADH + H+ + Acetoacetyl-CoA
   3-hydroxyacyl-CoA dehydrogenase (EC 1.1.1.35): Escherichia coli fadA (P21151), fadB (P21177); Homo sapiens HSD17B10 (Q99714); Rattus norvegicus
   3-hydroxy-2-methylbutyryl-CoA dehydrogenase (EC 1.1.1.178): Rattus norvegicus
19. NADP+ + (S)-3-Hydroxybutanoyl-CoA <-> H+ + NADPH + Acetoacetyl-CoA
   3-hydroxyacyl-CoA dehydrogenase (EC 1.1.1.35): Rattus norvegicus
20. (S)-3-Hydroxybutanoyl-CoA <-> H2O + Crotonoyl-CoA
   3-hydroxypropionyl-CoA dehydratase (EC 4.2.1.116): Metallosphaera sedula atpA (A4Y189)
   enoyl-CoA hydratase (EC 4.2.1.17): Arabidopsis thaliana; Bos taurus ECHS1 (Q58DM8); Homo sapiens ECHS1 (P30084), EHHADH (Q08426)
   inhibitors (-): Acetoacetyl-CoA
21. (S)-3-Hydroxybutanoyl-CoA <-> (R)-3-Hydroxybutanoyl-CoA
22. FAD + 2-Hydroxyglutarate <-> 2-Oxoglutarate + FADH2
23. Acetyl-CoA + 2-Hydroxyglutarate <-> Acetate + 2-Hydroxyglutaryl-CoA
24. NAD+ + (S,S)-2,3-Butanediol <-> NADH + H+ + (S)-Acetoin
25. NAD+ + H2O + 3-Butyn-1-al <-> NADH + H+ + 3-Butynoate
26. H2O + 3-Butyn-1-al + PQQ <-> 3-Butynoate + PQQH2
27. 3-Butyn-1-al + PQQH2 <-> 3-Butyn-1-ol + PQQ
28. Riboflavin-5-phosphate + 2-Hydroxy-3-butynoate <-> Reduced FMN + 2-Oxo-3-butynoate
   (S)-mandelate dehydrogenase (EC 1.1.99.31): Pseudomonas putida mdlB (P20932)
29. H2O + Acceptor + Butylamine <-> NH3 + Butanal + Reduced acceptor
   methylamine dehydrogenase (amicyanin) (EC 1.4.9.1): Paracoccus denitrificans mauA (P22619), mauB (P29894), Q8VUS7, qhnDH (Q8VUS8), Q8VUT0
30. ATP + Coenzyme A + Vinylacetate <-> Diphosphate + AMP + Vinylacetyl-CoA
   acetate---CoA ligase (EC 6.2.1.1): Saccharomyces cerevisiae ACS2 (P52910), ACS1 (Q01574)
31. H+ + NADPH + Ethyl 3-oxobutanoate <-> NADP+ + Ethyl 3-hydroxybutanoate
   alcohol dehydrogenase (NADP+) (EC 1.1.1.2): Gallus gallus
   aldehyde reductase (EC 1.1.1.21): Gallus gallus
   20alpha-hydroxysteroid dehydrogenase (EC 1.1.1.149): Tetrahymena pyriformis P35430
32. NAD+ + erythro-2,3-Butanediol <-> NADH + H+ + (S)-Acetoin
   (R,R)-butanediol dehydrogenase (EC 1.1.1.4): Saccharomyces cerevisiae
33. NAD+ + (R)-Acetoin <-> NADH + H+ + Dimethylglyoxal
34. NADP+ + (R)-Acetoin <-> H+ + NADPH + Dimethylglyoxal
35. (R)-Acetoin <-> (S)-Acetoin
36. H2O + Crotonoyl-CoA <-> 3-Hydroxybutanoyl-CoA
   3-hydroxyoctanoyl-[acyl-carrier-protein] dehydratase (EC 4.2.1.59): Homo sapiens FASN (P49327)
   enoyl-CoA hydratase (EC 4.2.1.17): Bos taurus ECHS1 (Q58DM8); Homo sapiens ECHS1 (P30084), CDYL (Q9Y232); Mycobacterium tuberculosis htdZ (P9WNP3)
   crotonobetainyl-CoA hydratase (EC 4.2.1.149): Escherichia coli caiD (P31551)
   short-chain-enoyl-CoA hydratase (EC 4.2.1.150): Clostridium acetobutylicum crt (P52046)
37. H+ + NADPH + Crotonoyl-CoA <-> NADP+ + Butanoyl-CoA
   enoyl-[acyl-carrier-protein] reductase (NADPH, B-specific) (EC 1.3.1.10): Homo sapiens FASN (P49327)
   trans-2-enoyl-CoA reductase (NADPH) (EC 1.3.1.38): Rattus norvegicus
   trans-2-enoyl-CoA reductase (NAD+) (EC 1.3.1.44): Euglena gracilis TER (Q5EU90)
   enoyl-[acyl-carrier-protein] reductase (NADPH) (EC 1.3.1.104): Homo sapiens MECR (Q9BV79)
   inhibitors (-): trans-Hex-2-enoyl-CoA
38. CO2 + 2-(alpha-Hydroxyethyl)thiamine diphosphate <-> Pyruvate + Thiamine diphosphate
   pyruvate dehydrogenase (acetyl-transferring) (EC 1.2.4.1): Escherichia coli aceE (P0AFG8); Geobacillus stearothermophilus pdhA (P21873), pdhB (P21874); Homo sapiens PDHA1 (P08559), PDHB (P11177); Rattus norvegicus PDHB (P11177), Pdha2 (Q06437)
39. FAD + Succinate <-> Fumarate + FADH2
   succinate dehydrogenase (ubiquinone) (EC 1.3.5.1): Rattus norvegicus; Shewanella frigidimarina fccA (P0C278), fccA (Q07WU7)
40. Acetate + Acetoacetyl-CoA <-> Acetyl-CoA + Acetoacetate
   butyrate---acetoacetate CoA-transferase (EC 2.8.3.9): Clostridium acetobutylicum ctfB (P23673), ctfA (P33752); Clostridium sp.
   acetate CoA-transferase (EC 2.8.3.8): Escherichia coli
   inhibitors (-): S-(3-Oxobutyl)-CoA
   cofactors: Mg2+
41. H2O + Acetoacetyl-CoA <-> Coenzyme A + Acetoacetate
42. 2 Acetyl-CoA <-> Coenzyme A + Acetoacetyl-CoA
   acetyl-CoA C-acetyltransferase (EC 2.3.1.9): Arabidopsis thaliana PED1 (Q56WD9); Candida tropicalis PACTA (Q12598); Clostridium acetobutylicum thlA (P45359); Enterococcus faecalis EF_1364 (Q835L3), mvaE (Q9FD70); Helianthus annuus; Homo sapiens ACAT1 (P24752); Rattus norvegicus Acat1 (P17764), Acat2 (Q5XI22); Rhizobium sp. (Cicer); Sus scrofa LCTHIO (Q9TUF6); Thermus thermophilus; Zoogloea ramigera
   acetyl-CoA C-acyltransferase (EC 2.3.1.16): Candida tropicalis P33290; Escherichia coli fadA (P21151), fadB (P21177); Helianthus annuus; Mycobacterium tuberculosis fadA5 (I6XHI4), fadA6 (I6XHJ3); Rattus norvegicus Acaa1b (P07871), Scp2 (P11915), Acaa2 (P13437), Acaa1a (P21775)
   [acyl-carrier-protein] S-acetyltransferase (EC 2.3.1.38): Streptomyces collinus
   activators (+): K+; KCl; NaCl
   cofactors: Mg2+
43. Acetyl-CoA + 4-Hydroxybutanoate <-> Acetate + 4-Hydroxybutyryl-CoA
44. Maleate <-> Fumarate
   maleate isomerase (EC 5.2.1.1): Alcaligenes faecalis maiA (O24766)
45. ATP + Coenzyme A + Acetoacetate <-> Diphosphate + AMP + Acetoacetyl-CoA
   acetoacetate---CoA ligase (EC 6.2.1.16): Rattus norvegicus Aacs (Q9JMI1); Zoogloea ramigera
   cofactors: K+; Mg2+
46. Acetoacetate <-> CO2 + Acetone
   acetoacetate decarboxylase (EC 4.1.1.4): Rattus norvegicus
47. Acetoacetate <-> H2O + 3-Butynoate
48. NADP+ + (R)-3-Hydroxybutanoyl-CoA <-> H+ + NADPH + Acetoacetyl-CoA
   acetoacetyl-CoA reductase (EC 1.1.1.36): Mycobacterium smegmatis mabA (P71534)
   3-oxoacyl-[acyl-carrier-protein] reductase (EC 1.1.1.100): Spinacia oleracea
49. (R)-3-Hydroxybutanoyl-CoA <-> H2O + Crotonoyl-CoA
   enoyl-CoA hydratase 2 (EC 4.2.1.119): Aeromonas caviae phaJ (O32472); Rhodospirillum rubrum phaJ (Q2RQ36)
50. (R)-3-Hydroxybutanoyl-CoA <-> Poly-beta-hydroxybutyrate
51. 2-Oxoglutarate + 4-Aminobutanoate <-> L-Glutamate + Succinate semialdehyde
   4-aminobutyrate transaminase (EC 2.6.1.19): Escherichia coli gabT (P22256), puuE (P50457); Homo sapiens ABAT (P80404); Mus musculus; Rattus norvegicus Abat (P50554); Sus scrofa ABAT (P80147)
   inhibitors (-): Aminooxyacetate; Glutarate; Maleate; Succinate
52. Acetate + Butanoyl-CoA <-> Acetyl-CoA + Butanoate
53. NAD+ + Coenzyme A + Butanal <-> NADH + H+ + Butanoyl-CoA
   acetaldehyde dehydrogenase (acetylating) (EC 1.2.1.10): Burkholderia xenovorans LB400 bphI (P51015), bphJ (Q79AF6); Clostridium beijerinckii
   butanal dehydrogenase (EC 1.2.1.57): Clostridium acetobutylicum
54. NADP+ + Coenzyme A + Butanal <-> H+ + NADPH + Butanoyl-CoA
   butanal dehydrogenase (EC 1.2.1.57): Clostridium acetobutylicum
   acetaldehyde dehydrogenase (acetylating) (EC 1.2.1.10): Clostridium beijerinckii
55. NADH + H+ + Butanal <-> NAD+ + 1-Butanol
   alcohol dehydrogenase (EC 1.1.1.1): Coturnix coturnix japonica ADH1 (P19631); Equus caballus P00327; Homo sapiens ADH1B (P00325), ADH1C (P00326), ADH5 (P11766); Macaca mulatta ADH1A (P28469); Mesocricetus auratus; Moraxella sp. P81786; Rattus norvegicus Adh1 (P06757), Adh5 (P12711); Saimiri sciureus; Sulfolobus solfataricus adh (P39462)
   alcohol dehydrogenase (NADP+) (EC 1.1.1.2): Saccharomyces cerevisiae
   aldehyde reductase (EC 1.1.1.21): Candida intermedia
56. H+ + NADPH + Butanal <-> NADP+ + 1-Butanol
   With NAD(+) or NADP(+) as acceptor (EC 1.1.1): Arabidopsis thaliana AKR4C9 (Q0PGJ6), ChlADR1 (Q9FZ42), ChlADR2 (Q9SQR2), SDR2b (Q9ZUH5); Bacillus subtilis yhdN (P80874); Mus musculus Akr1c21 (Q91WR5)
   alcohol dehydrogenase (NADP+) (EC 1.1.1.2): Clostridium acetobutylicum; Escherichia coli yqhD (Q46856); Gallus gallus; Homo sapiens AKR1A1 (P14550); Mus musculus Akr1a1 (Q9JII6); Mycobacterium bovis adhC (P0A4X1); Mycobacterium smegmatis adhc1 (P0CH36); Saccharomyces cerevisiae; Sus scrofa AKR1A1 (P50578)
   prostaglandin-F synthase (EC 1.1.1.188): Bos taurus AKR1C3 (P52897)
   alcohol dehydrogenase (EC 1.1.1.1): Pyrococcus furiosus adhA (O73949)
   aldehyde reductase (EC 1.1.1.21): Candida intermedia; Cryptococcus flavus
57. Vinylacetyl-CoA <-> Crotonoyl-CoA
58. NADP+ + 3-Hydroxybutanoyl-CoA <-> H+ + NADPH + Acetoacetyl-CoA
   3-oxoacyl-[acyl-carrier-protein] reductase (EC 1.1.1.100): Homo sapiens FASN (P49327)
59. NAD+ + Butanoyl-CoA <-> NADH + H+ + Crotonoyl-CoA
   enoyl-[acyl-carrier-protein] reductase (NADH) (EC 1.3.1.9): Arabidopsis thaliana MOD1 (Q9SLA8); Escherichia coli fabI (P0AEK4); Plasmodium falciparum fabI (Q965D5), FabI (Q9BH77); Pseudomonas aeruginosa fabI (Q9ZFE4); Spinacia oleracea; Staphylococcus aureus fabI (Q2FZQ3); Streptococcus pneumoniae fabK (Q9FBC5)
   trans-2-enoyl-CoA reductase (NAD+) (EC 1.3.1.44): Euglena gracilis TER (Q5EU90); Vibrio cholerae fabV (Q9KRA3)
   inhibitors (-): (4R)-4-Benzyl-2-(thiophen-3-yl)-4,5-dihydro-1,3-oxazole; (4S)-4-Benzyl-2-(thiophen-3-yl)-4,5-dihydro-1,3-oxazole; 1-Benzyl-4-(4-methoxyphenyl)-1H-imidazole; 1-Benzyl-4-[4-(trifluoromethyl)phenyl]-1H-imidazole; 1-Methyl-4-(thiophen-3-yl)-1H-imidazole; 1-[(2-Methylphenyl)methyl]-4-(thiophen-3-yl)-1H-imidazole; 1-[(3-Methylphenyl)methyl]-4-(thiophen-3-yl)-1H-imidazole; 1-[(3-Nitrophenyl)methyl]-4-(thiophen-3-yl)-1H-imidazole; 1-[(4-Methoxyphenyl)methyl]-4-(thiophen-3-yl)-1H-imidazole; 1-[(4-Methylphenyl)methyl]-4-(thiophen-2-yl)-1H-imidazole; 1-[(4-Methylphenyl)methyl]-4-(thiophen-3-yl)-1H-imidazole; 1-[([1,1'-Biphenyl]-4-yl)methyl]-4-(thiophen-3-yl)-1H-imidazole; 3-[(4-Methylphenyl)methyl]-5-(thiophen-3-yl)-1,2,4-oxadiazole; 4-(2,3-Dichlorophenyl)-1-[(4-Methylphenyl)methyl]-1H-imidazole; 4-(4-Methoxyphenyl)-1-[(4-methylphenyl)methyl]-1H-imidazole; 4-(4-Methoxyphenyl)-1-{[4-(trifluoromethyl)phenyl]methyl}-1H-imidazole; 4-[(4-Methylphenyl)methyl]-2-(thiophen-3-yl)-1,3-oxazole; 4-{[4-(Thiophen-3-yl)-1H-imidazol-1-yl]methyl}aniline; 4-{[4-(Thiophen-3-yl)-1H-imidazol-1-yl]methyl}benzoic acid; 5-(4-Methoxyphenyl)-2-[(3-methylphenyl)methyl]-1H-imidazole; 5-[(4-Methylphenyl)methyl]-3-(thiophen-3-yl)-1,2,4-oxadiazole; 6-Methyl-2-(propylsulfonyl)thieno[3,2-d][1,2,3]diazaborinin-1(2H)-ol; Cyperine; Phenylimidazole derivative; Triclosan
60. Phosphate + Butanoyl-CoA <-> Coenzyme A + Butanoyl phosphate
   phosphate butyryltransferase (EC 2.3.1.19): Clostridium acetobutylicum
61. FAD + Butanoyl-CoA <-> Crotonoyl-CoA + FADH2
   butyryl-CoA dehydrogenase (EC 1.3.8.1): Homo sapiens ACADS (P16219); Rattus norvegicus Acads (P15651)
   medium-chain-acyl-CoA dehydrogenase (EC 1.3.8.7): Homo sapiens ACADM (P11310); Rattus norvegicus Acadm (P08503)
   isovaleryl-CoA dehydrogenase (EC 1.3.8.4): Homo sapiens IVD (P26440)
   activators (+): Electron-transferring flavoprotein; Phenazine methosulfate
62. NADH + H+ + Acetone <-> NAD+ + 2-Propanol
   alcohol dehydrogenase (EC 1.1.1.1): Homo sapiens ADH4 (P08319); Macaca mulatta ADH1A (P28469); Moraxella sp. P81786; Sulfolobus solfataricus adh (P39462)
   carbonyl reductase (NADPH) (EC 1.1.1.184): Cavia porcellus; Mesocricetus auratus
   alcohol dehydrogenase (NADP+) (EC 1.1.1.2): Lactobacillus brevis radh (Q84EX5)
63. H+ + NADPH + Acetone <-> NADP+ + 2-Propanol
   carbonyl reductase (NADPH) (EC 1.1.1.184): Cavia porcellus; Mus musculus Cbr2 (P08074)
   alcohol dehydrogenase (EC 1.1.1.1): Pyrococcus furiosus adhA (O73949)
   alcohol dehydrogenase (NADP+) (EC 1.1.1.2): Lactobacillus brevis radh (Q84EX5)
64. H2O + Poly-beta-hydroxybutyrate <-> ((R)-3-Hydroxybutanoyl)(n-2) + (R)-3-((R)-3-Hydroxybutanoyloxy)butanoate
65. L-Glutamate <-> CO2 + 4-Aminobutanoate
   glutamate decarboxylase (EC 4.1.1.15): Homo sapiens GAD2 (Q05329); Hordeum vulgare; Rattus norvegicus Gad1 (P18088), Gad2 (Q05683); Solanum tuberosum; Sus scrofa
   activators (+): Pyridoxal phosphate
   inhibitors (-): 2-Hydroxyglutarate; 2-Oxoglutarate; 3-Mercaptopropionate; Acetate; Adipate; Butanoate; Dodecanoate; Glutarate; Hexanoate; Indolebutyric acid; Isobutanoate; L-Aspartate; L-Aspartyl-beta-hydroxamate; L-Malate; L-gamma-Glutamyl hydroxamate; Levulinic acid; Octanoate; Oxaloacetate; Pentanoate; Pimelate; Propanoate; Sebacic acid; Suberic acid; Succinate; Thioglycolate; Thiomalate
   cofactors: Pyridoxal phosphate
66. NAD+ + H2O + Succinate semialdehyde <-> NADH + H+ + Succinate
   succinate-semialdehyde dehydrogenase (NAD+) (EC 1.2.1.24): Acinetobacter baylyi tgnE (Q6F9G0); Homo sapiens ALDH5A1 (P51649)
   aldehyde dehydrogenase (NAD+) (EC 1.2.1.3): Bos taurus; Homo sapiens; Rattus norvegicus
   L-glutamate gamma-semialdehyde dehydrogenase (EC 1.2.1.88): Homo sapiens; Rattus norvegicus Aldh4a1 (P0C2X9)
   2,5-dioxovalerate dehydrogenase (EC 1.2.1.26): Acinetobacter baylyi ACIAD0131 (Q6FFQ0)
   succinate-semialdehyde dehydrogenase (NADP+) (EC 1.2.1.79): Mycobacterium tuberculosis gabD2 (P9WNX7), gabD1 (P9WNX9)
   inhibitors (-): AMP
67. H2O + NADP+ + Succinate semialdehyde <-> H+ + NADPH + Succinate
   2,5-dioxovalerate dehydrogenase (EC 1.2.1.26): Acinetobacter baylyi ACIAD0131 (Q6FFQ0); Halobacterium volcanii
   succinate-semialdehyde dehydrogenase (NADP+) (EC 1.2.1.79): Mycobacterium bovis; Mycobacterium smegmatis; Mycobacterium tuberculosis gabD2 (P9WNX7), gabD1 (P9WNX9)
   aldehyde reductase (EC 1.1.1.21): Sus scrofa
68. H+ + NADPH + Succinate semialdehyde <-> NADP+ + 4-Hydroxybutanoate
   alcohol dehydrogenase (NADP+) (EC 1.1.1.2): Homo sapiens AKR1A1 (P14550); Sus scrofa
   With NAD(+) or NADP(+) as acceptor (EC 1.1.1): Homo sapiens AKR7A2 (O43488); Rattus norvegicus Akr7a3 (P38918), Akr7a2 (Q8CG45)
   Succinic semialdehyde reductase (EC 1.1.1.n11): Arabidopsis thaliana GLYR2 (F4I907); Homo sapiens AKR7A2 (O43488); Metallosphaera sedula; Mus musculus Akr7a2 (Q8CG76); Rattus norvegicus Akr7a3 (P38918)
   Oxidoreductases (EC 1): Rattus norvegicus Akr7a3 (P38918)
   inhibitors (-): 4-Hydroxybenzaldehyde; Citrate; N-Formylglycine; Succinate; Tartrate
69. ATP + Coenzyme A + Butanoate <-> Diphosphate + AMP + Butanoyl-CoA
   acetate---CoA ligase (EC 6.2.1.1): Homo sapiens; Methanothermobacter thermautotrophicus
   propionate---CoA ligase (EC 6.2.1.17): Ralstonia solanacearum prpE (Q8XZ86); Salmonella enterica
   butyrate---CoA ligase (EC 6.2.1.2): Homo sapiens ACSM2B (Q68CK6)
70. ATP + Butanoate <-> ADP + Butanoyl phosphate
   butyrate kinase (EC 2.7.2.7): Clostridium butyricum
   acetate kinase (EC 2.7.2.1): Methanosarcina thermophila ackA (P38502)
   cofactors: Mg2+; Mn2+
71. H2O + (R)-3-((R)-3-Hydroxybutanoyloxy)butanoate <-> 2 (R)-3-Hydroxybutanoate
   hydroxybutyrate-dimer hydrolase (EC 3.1.1.22): Acidovorax sp. sa1 Q9F1T8; Burkholderia pickettii Q9X6X9; Cupriavidus necator phaZ2 (Q0K9H3)
   poly(3-hydroxybutyrate) depolymerase (EC 3.1.1.75): Acidovorax sp. sa1
72. NAD+ + 4-Hydroxybutanoate <-> NADH + H+ + Succinate semialdehyde
   alcohol dehydrogenase (NADP+) (EC 1.1.1.2): Sus scrofa
73. 4-Hydroxybutanoate <-> Vinylacetyl-CoA
74. NAD+ + (R)-3-Hydroxybutanoate <-> NADH + H+ + Acetoacetate
   3-hydroxybutyrate dehydrogenase (EC 1.1.1.30): Bos taurus BDH1 (Q02337); Camelus dromedarius; Homo sapiens BDH2 (Q9BUT1); Jaculus orientalis; Rattus norvegicus Bdh1 (P29147); Zoogloea ramigera
   With NAD(+) or NADP(+) as acceptor (EC 1.1.1): Haemophilus influenzae ltnD (P44979)
   activators (+): 2-Mercaptoethanol; Mg2+
   inhibitors (-): Mn2+

Pathway: Butanoate metabolism (SABIO-RK).
Class: Carbohydrate Metabolism